Kinetic measurements of one enzymatic reaction
Bos taurus: leucyl aminopeptidase (EC 3.4.11.1), LAP3 (P00727). Source: New role for leucyl aminopeptidase in glutathione turnover (PMID 14583094).
  forward direction; tissue lens; cofactor Mn2+; pH 6.9, 25 °C; concentration(Mn2+) 0.0002 M, kcat 191.7 ± 33.33 s^-1, concentration(L-Leucylglycine) 0.0005 to 0.005 M, Km(L-Leucylglycine) 0.0023 ± 0.0005 M
  forward direction; tissue lens; cofactor Mn2+; pH 7.4, 25 °C; kcat 400 ± 10.83 s^-1, Km(L-Leucylglycine) 0.0025 ± 0.0002 M, concentration(L-Leucylglycine) 0.0005 to 0.005 M, concentration(Mn2+) 0.0002 M
  forward direction; tissue lens; cofactor Mn2+; pH 8.3, 25 °C; Km(L-Leucylglycine) 0.0015 ± 0.00015 M, concentration(Mn2+) 0.0002 M, concentration(L-Leucylglycine) 0.0005 to 0.005 M, kcat 675 ± 100 s^-1
Escherichia coli: PepB aminopeptidase (EC 3.4.11.23), pepB (P37095). Source: Purification and characterization of aminopeptidase B from Escherichia coli K-12 (PMID 11515538).
  forward direction; cofactor Mn2+; rate law Michaelis-Menten; recombinant; pH 7.5, 37 °C; kcat 110.5 s^-1, Km(L-Leucylglycine) 0.0135 M, concentration(L-Leucylglycine) 0 to 0.0005 M, concentration(Mn2+) 0.001 M, kcat/Km(L-Leucylglycine) 8167 M^-1 s^-1
Hordeum vulgare: leucyl aminopeptidase (EC 3.4.11.1). Source: Purification and partial characterization of barley leucine aminopeptidase (PMID 16659173).
  forward direction; activated by Mg2+; pH 9.2, 30 °C; specific enz. activity 0.00145 mol s^-1 g^-1, Km(L-Leucylglycine) 0.0096 M, concentration(Mg2+) 0.002 M
Solanum lycopersicum: leucyl aminopeptidase (EC 3.4.11.1), LAPA1 (Q10712). Source: Specificity of the wound-induced leucine aminopeptidase (LAP-A) of tomato activity on dipeptide and tripeptide substrates (PMID 10672029).
  forward direction; activated by Mn2+; rate law Michaelis-Menten; recombinant; pH 9.2, 37 °C; concentration(Mn2+) 0.005 M, Vmax 0.004167 mol s^-1 g^-1, concentration(L-Leucylglycine) 0.0005 to 0.008 M, Km(L-Leucylglycine) 0.0022 M, kcat 240.7 s^-1
  forward direction; activated by Mn2+; rate law Michaelis-Menten; recombinant; pH 9.2, 37 °C; concentration(L-Leucylglycine) 0.0005 to 0.008 M, Km(L-Leucylglycine) 0.0032 ± 0.0004 M, Vmax 0.00401 ± 0.000175 mol s^-1 g^-1, kcat 235.1 s^-1, concentration(Mn2+) 0.005 M
Sus scrofa: leucyl aminopeptidase (EC 3.4.11.1), LAP3 (P28839). Source: Metal binding stoichiometry and mechanism of metal ion modulation of the activity of porcine kidney leucine aminopeptidase (PMID 7295698).
  forward direction; tissue kidney; activated by Mg2+; pH 8, 22 °C; Km(L-Leucylglycine) 0.0015 M, concentration(Mg2+) 0.005 M, kcat 38.33 s^-1

Reaction: H2O + L-Leucylglycine <-> Glycine + L-Leucine (SABIO-RK)